Cetn2 (MGI:MGI:1347085)
Organism: Mus musculus
Type: Gene Ontology causal activity model

Annotated activities:
- Cetn2 has G-protein beta/gamma-subunit complex binding [PMID 15347651]
- Cetn2 has calcium ion binding [PMID 11250075]
- Cetn2 has heterotrimeric G-protein binding; occurs in photoreceptor cell [PMID 18269917]
- Cetn2 has microtubule binding; occurs in photoreceptor cell [PMID 18269917]
Other statements:
- Cetn2 (located in centriole (part of cerebral cortex)) [PMID 25088364]
- Cetn2 (located in centriole) [PMID 11250075]
- Cetn2 (located in centrosome) [PMID 18207742]
- Cetn2 (located in ciliary basal body (part of retina)) [PMID 15347651]
- Cetn2 (located in photoreceptor connecting cilium) [PMID 15347651]